Swainston2016 - Reconstruction of human metabolic network (Recon 2.2) (BioModels MODEL1603150001): Cytochrome metabolism
Organism: Homo sapiens
14 reactions and 20 genes.

1. 4-Nitrophenol Sulfotransferase, EC 2.8.2.1
   3'-phosphonato-5'-adenylyl sulfate(4-) + 4-nitrophenolate → proton + adenosine 3',5'-bismonophosphate(4-) + 4-nitrophenyl hydrogen sulfate  (cytoplasm)
   Genes: SULT1A1 [HGNC:11453] or SULT1A2 [HGNC:11454] or SULT1A3 [HGNC:11455]
   Evidence: PMID 11535246, 15293241
   Note: RS/TV (6/14/05)

2. Fatty acid omega-hydroxylase
   dioxygen + proton + NADPH(4-) + dodecanoate → water + NADP(3-) + 3-hydroxypalmitic acid  (cytoplasm)
   Genes: (CYP4V2 [HGNC:23198] and POR [HGNC:9208]) or (CYP4A11 [HGNC:2642] and POR [HGNC:9208]) or (CYP4B1 [HGNC:2644] and POR [HGNC:9208])
   Evidence: PMID 11996015, 7679927, 8274222
   Note: fatty acid hydroxylation NJ

3. Fatty acid omega-hydroxylase
   dioxygen + proton + NADPH(4-) + myristate → water + NADP(3-) + omega hydroxy tetradecanoate (n-C14:0)  (cytoplasm)
   Genes: CYP4A11 [HGNC:2642]
   Evidence: PMID 11996015, 7679927, 8274222
   Note: fatty acid omega hydroxylation NJ

4. Fatty acid omega-hydroxylase, EC 1.14.13.
   dioxygen + proton + NADPH(4-) + palmitate → water + NADP(3-) + 16-hydroxypalmitate  (cytoplasm)
   Genes: CYP4A11 [HGNC:2642]
   Evidence: PMID 11996015, 7679927, 8274222
   Note: fatty acid omega hydroxylation NJ

5. cytochrome P450 2A6, EC 1.14.14.1
   dioxygen + proton + NADPH(4-) + Coumarin; 2H-1-Benzopyran-2-one → water + NADP(3-) + umbelliferone  (cytoplasm)
   Genes: CYP2A13 [HGNC:2608] or CYP2A6 [HGNC:2610]
   Evidence: PMID 15579107, 9827545
   Note: coumarin: 7 hydroxylation assumed to take place on outer membrane - xenobiotic metabolism NJ

6. cytochrome P450 2C18, EC 1.14.14.1
   0.5 dioxygen + proton + NADPH(4-) + antipyrine → NADP(3-) + methanol + edaravone  (cytoplasm)
   Genes: (CYP17A1 [HGNC:2593] and POR [HGNC:9208]) or (CYP2C19 [HGNC:2621] and POR [HGNC:9208]) or (CYP3A4 [HGNC:2637] and POR [HGNC:9208])
   Evidence: PMID 15579107, 8110777
   Note: antipyrine N-demethylation assumed to take place on outer membrane stoichiometry inferred (methanol production vs methane production?) NJ

7. cytochrome P450 2C19
   dioxygen + proton + NADPH(4-) + Omeprazole c → water + NADP(3-) + 5 hydroxy omeprazole  (cytoplasm)
   Genes: (CYP17A1 [HGNC:2593] and POR [HGNC:9208]) or (CYP2C19 [HGNC:2621] and POR [HGNC:9208]) or (CYP7B1 [HGNC:2652] and POR [HGNC:9208])
   Evidence: PMID 15579107, 3442670
   Note: omeprazole 5 methyl hydroxylation assumed to take place on outer membrane - since a xenobiotic NJ

8. cytochrome P450 2C8
   dioxygen + proton + NADPH(4-) + paclitaxel → water + NADP(3-) + 6-hydroxypaclitaxel  (cytoplasm)
   Genes: CYP2C8 [HGNC:2622]
   Evidence: PMID 15579107
   Note: paclitaxol 6 alpha hydroxylation assumed to take place on outer membrane - xenobiotic metabolism NJ

9. cytochrome P450 2C9, EC 1.14.14.1
   dioxygen + proton + NADPH(4-) + Tolbutamide c → water + NADP(3-) + 4-hydroxytolbutamide  (cytoplasm)
   Genes: CYP2C9 [HGNC:2623]
   Evidence: PMID 15579107, 2827463, 3032244
   Note: tolbutamide 4 methyl hydroxylation assumed to take place on outer membrane - xenobiotic metabolism NJ

10. cytochrome P450 2D6
   dioxygen + proton + NADPH(4-) + debrisoquin → water + NADP(3-) + 4-hydroxydebrisoquin  (cytoplasm)
   Genes: CYP2D6 [HGNC:2625]
   Evidence: PMID 15579107
   Note: debrisoquine 4-hydroxylation assumed to take place on outer membrane NJ

11. cytochrome P450 2E1
   dioxygen + proton + NADPH(4-) + 4-nitrophenolate → water + 2-hydroxy-4-nitrophenolate + NADP(3-)  (cytoplasm)
   Genes: CYP2E1 [HGNC:2631]
   Evidence: PMID 15579107, 3233219
   Note: _4 nitrophenol 2-hydroxylation assumed to take place on outer membrane (xenobiotic metabolism) NJ

12. cytochrome P450 2F1
   dioxygen + proton + NADPH(4-) + naphthalene → water + NADP(3-) + naphthalene 1,2-oxide  (cytoplasm)
   Genes: CYP2F1 [HGNC:2632]
   Evidence: PMID 15579107, 1974816
   Note: naphthalene epoxidation assumed to take place on outer membrane NJ

13. cytochrome P450 3A5
   dioxygen + proton + NADPH(4-) + aflatoxin B1 → water + NADP(3-) + aflatoxin B1 exo-8,9-epoxide  (cytoplasm)
   Genes: (CYP17A1 [HGNC:2593] and POR [HGNC:9208]) or (CYP3A7 [HGNC:2640] and POR [HGNC:9208])
   Evidence: PMID 15579107
   Note: _8,9 epoxidation of aflatoxin assumed to take place on outer membrane NJ

14. cytochrome p450 4F12/4F2
   dioxygen + proton + NADPH(4-) + Ebastine → water + NADP(3-) + hydroxylated ebastine  (endoplasmic reticulum)
   Genes: CYP4F12 [HGNC:18857]
   Evidence: PMID 15579107
   Note: omega hydroxylation of ebastine NJ